Organism: Aromatoleum aromaticum (strain DSM 19018 / LMG 30748 / EbN1) (Azoarcus sp. (strain EbN1))

Member: Acyl carrier protein, gene acpP (AZOSEA31060), UniProt Q5P0D3
  Location: Cytoplasm
  Function: Carrier of the growing fatty acid chain in fatty acid biosynthesis.
  Evidence for the pathway: by sequence model
Member: Beta-ketoacyl-[acyl-carrier-protein] synthase III, gene fabH (AZOSEA31030), UniProt Q5P0D6, EC 2.3.1.180
  malonyl-[ACP] + acetyl-CoA + H(+) = 3-oxobutanoyl-[ACP] + CO2 + CoA [RHEA:12080]
  Location: Cytoplasm
  Evidence for the pathway: by sequence model

Pathway: fatty acid biosynthesis (lipid metabolism) in Aromatoleum aromaticum (strain DSM 19018 / LMG 30748 / EbN1) (Azoarcus sp. (strain EbN1)).
